A KEGG ortholog group

## Reactions catalysed
  Cellobiose + H2O <=> 2 beta-D-Glucose (R00026)
  Cellobiose + H2O <=> 2 D-Glucose (R00306)
  Prunasin + H2O <=> Mandelonitrile + D-Glucose (R02558)
  Cellodextrin + (n-2) H2O <=> (n-2) D-Glucose + Cellobiose (R02887)
  Prunasin + D-Glucose <=> Amygdalin + H2O (R02985)
  beta-D-Glucoside + H2O <=> D-Glucose + ROH (R03527)
  Cyanoglycoside + H2O <=> Cyanohydrin + D-Glucose (R04949)
  cis-beta-D-Glucosyl-2-hydroxycinnamate + H2O <=> cis-2-Hydroxycinnamate + D-Glucose (R04998)
  Dhurrin + H2O <=> (S)-4-Hydroxymandelonitrile + beta-D-Glucose (R10035)
  Lotaustralin + H2O <=> (2R)-2-Hydroxy-2-methylbutanenitrile + beta-D-Glucose (R10039)
  Linamarin + H2O <=> Acetone cyanohydrin + beta-D-Glucose (R10040)
  Daidzin + H2O <=> Daidzein + beta-D-Glucose (R13051)
  Genistin + H2O <=> Genistein + beta-D-Glucose (R13052)
  Isoquercitrin + H2O <=> Quercetin + beta-D-Glucose (R13065)
  Naringenin 7-O-beta-D-glucoside + H2O <=> Naringenin + beta-D-Glucose (R13081)

## Pathways
  Cyanoamino acid metabolism (map00460)
  Starch and sucrose metabolism (map00500)
  Degradation of flavonoids (map00946)
  Biosynthesis of various plant secondary metabolites (map00999)
  Metabolic pathways (map01100)
  Biosynthesis of secondary metabolites (map01110)

## Functional classification
  Enzymes > 3. Hydrolases > 3.2  Glycosylases > 3.2.1  Glycosidases, i.e. enzymes that hydrolyse O- and S-glycosyl compounds > 3.2.1.21  this ortholog

This ortholog is beta-glucosidase.
KEGG ortholog K05350
Symbol: bglB
EC: 3.2.1.21

## Genes in model organisms
  Homo sapiens (human): GBA3
  Caenorhabditis elegans (nematode): klo-1
  Arabidopsis thaliana (thale cress): BGLU45, BGLU46, BGLU43, BGLU44, BGLU47
  Rattus norvegicus (rat): Gba3
  Danio rerio (zebrafish): gba3
  Oryza sativa japonica (Japanese rice): BGLU1, BGLU8, BGLU14, BGLU16, 4336390, BGLU18, BGLU26, BGLU38

## Cross-references
  COG: COG2723
  GO: 0008422
  CAZy: GH1

## References
  de Graaf M et al. Cloning and characterization of human liver cytosolic beta-glycosidase. Biochem J 356:907-10 (2001) doi:10.1042/0264-6021:3560907
  Wright RM et al. Cloning, characterization, and nucleotide sequence of a gene encoding Microbispora bispora BglB, a thermostable beta-glucosidase expressed in Escherichia coli. Appl Environ Microbiol 58:3455-65 (1992) PMID:1482172
